Organism: Xylella fastidiosa (strain M12)

Sub-pathway: glycine from L-serine
Step 1 of 1: Serine hydroxymethyltransferase, gene glyA (Xfasm12_1912), UniProt B0U4K9, EC 2.1.2.1
  (6R)-5,10-methylene-5,6,7,8-tetrahydrofolate + glycine + H2O = (6S)-5,6,7,8-tetrahydrofolate + L-serine [RHEA:15481]
  Cofactors: pyridoxal 5'-phosphate
  Location: Cytoplasm
  Evidence for the pathway: by sequence model

Pathway: glycine biosynthesis (amino-acid biosynthesis) in Xylella fastidiosa (strain M12).
